Sodium trimetaphosphate (USAN)
KEGG drug D02423

[Properties]
- Formula: P3O9. 3Na
- Exact mass: 305.8448
- Mol weight: 305.89

[Efficacy]
- Pharmaceutic aid

[Cross-references]
- CAS: 7785-84-4
- PubChem: 7849481
- LigandBox: D02423
- NIKKAJI: J268.687B
